Pathway figure: Lactate in the tumor microenvironment: (A) lactate enhances ECM stability by promoting LOX expression, which catalyzes collagen cross-linking to form a stable ECM that provides structural support for tumor cells
Paper: Developments in the study of the role of lactate metabolism in the genesis and progression of thyroid cancer. Lei Shi, et al. Front Cell Dev Biol. 2025;13(NA). PMC12411480, F5
Possible Homo sapiens genes, matched automatically to the figure's text: LOX, TGFBI, SMAD2, SMAD3, SMAD4

Caption: Mechanisms of lactate in the tumor microenvironment: (A) lactate enhances ECM stability by promoting LOX expression, which catalyzes collagen cross-linking to form a stable ECM that provides structural support for tumor cells. (B) Under hypoxic conditions, PHDs are less active, HIF-1α stabilizes and forms active HIF-1 with HIF-1β, which promotes the expression of fibronectin and increases ECM composition. (C) TGF-β signaling pathway activates fibroblasts. TGF-β binds to TGFBRII, activates TGFBRI, phosphorylates Smad2/3, forms Smad complex, induces the expression of α-SMA, and induces the differentiation of fibroblasts to CAFs, which enhances tumor invasion and metastasis
